Ortholog: MFS transporter, DHA2 family, multidrug resistance protein
KEGG ortholog K07786
Symbol: emrY

## Pathways
  Two-component system (map02020)

## Functional classification
  KEGG Orthology (KO) > Brite Hierarchies > Protein families: signaling and cellular processes > Transporters
  Transporters > Major facilitator superfamily (MFS) > Drug transporters > Drug:H+ antiporter-2 (14 spanner) (DHA2) family

## Genes in model organisms
  Escherichia coli K-12 MG1655: emrY

## Cross-references
  COG: COG0477
  TC: 2.A.1.3.36
